Relations of Homo sapiens BIN1 in Comparative Toxicogenomics Database, through Pathway Commons
Pathway Commons computed the links between genes from records about chemicals. Many just mean that two genes share a chemical or a treatment in the cited papers.

BIN1 catalyses a step that precedes the step catalysed by SOD2 [PMID 15964507, 16619034, 17895890, 18930813, 19265433, 20372086 and 2 more].
BIN1 changes the state of CCL2 [PMID 19158351, 20372086]; RPS6 [PMID 20372086]; SERPINE1 [PMID 11681624, 20372086]; TERT [PMID 18093727]; TGFB1 [PMID 19268487, 20372086].
BIN1 controls consumption of diquat [PMID 20372086]; paraquat [PMID 20372086].
BIN1 controls expression of CAD [PMID 21447800].
BIN1 controls production of NADP [PMID 21447800]; superoxide [PMID 20372086].
BIN1 has its expression controlled by AKT1; CBL; CD40LG; CFTR [PMID 20372086]; IL10; IL2; IL6; MME; MYC; TNF; TNFSF10.
BIN1 has its state changed by MYC [PMID 21447800].
BIN1 is affected by (-)-gambogic acid [PMID 19433130]; (S)-naringenin [PMID 22692793]; 10058-F4 [PMID 21447800, 22403396, 25716159]; 2,2',4,4',5,5'-hexachlorobiphenyl [PMID 27589886]; 2,3,7,8-tetrachlorodibenzodioxine [PMID 16051281, 21807014]; 2,4,6-tribromophenol [PMID 31675489]; 2,4-dibromophenyl 2,4,6-tribromophenyl ether [PMID 31675489]; 2-acetamidofluorene; 2-palmitoylglycerol [PMID 37199045]; 4,4'-sulfonyldiphenol [PMID 31601247]; 4-(N-nitrosomethylamino)-1-(3-pyridyl)butan-1-one [PMID 17459420]; 4-hydroxynon-2-enal [PMID 23845594]; 5-aza-2'-deoxycytidine [PMID 17283156, 18636160]; ATP [PMID 24300283]; Arsenic Trioxide [PMID 18566239, 19457607]; DDE [PMID 27589886]; Evodiamine [PMID 15710601]; FR900359 [PMID 37730182]; LY294002 [PMID 12556562, 14762343, 15213310, 16211241, 21055460, 22040890]; N-[2-(4-bromocinnamylamino)ethyl]isoquinoline-5-sulfonamide [PMID 10998351]; N-acetyl-L-cysteine [PMID 12168106, 21055460]; Nicotine [PMID 17459420]; Resveratrol [PMID 16162502, 23229870]; SB 203580 [PMID 10998351]; Selenium [PMID 19244175].
BIN1 is affected by Thiorphan [PMID 3481337, 3519939, 16085334, 16405511]; Tylophorine [PMID 19284764]; U0126 [PMID 10998351, 16211241]; Vitamin E [PMID 19244175]; Y-27632 [PMID 17322126]; acetylsalicylic acid [PMID 21617849]; aflatoxin B1 [PMID 30157460]; alcohol [PMID 24300283]; all-trans-retinoic acid [PMID 16456186, 23830798]; anthra[1,9-cd]pyrazol-6(2H)-one [PMID 22696236]; aristolochic acid A [PMID 33212167]; arsenic trichloride [PMID 22696236]; arsenite(3-) [PMID 22040890]; atrazine [PMID 22378314]; benzo[a]pyrene [PMID 19770486, 20624995, 21632981, 21715664, 30157460, 32234424]; benzo[a]pyrene diol epoxide I [PMID 19801633]; bisphenol A [PMID 22692793, 25181051, 25270620, 27038254, 29275510, 31675489]; bortezomib [PMID 17659339, 18445700, 19261616, 19457607]; cadmium atom [PMID 24376830]; cadmium dichloride [PMID 24527689]; candoxatrilat [PMID 16085334, 18084312]; celecoxib [PMID 17285134]; chromones [PMID 16789737]; cisplatin [PMID 27392435]; copper(I) chloride [PMID 16789737].
BIN1 is affected by copper(II) sulfate [PMID 19549813]; crocidolite asbestos [PMID 17322126]; curcumin [PMID 16023083]; cyclosporin A [PMID 19770486, 20106945]; diosgenin [PMID 16331273]; doxorubicin [PMID 29803840]; ethanol [PMID 20621659]; gallic acid [PMID 22387266]; hydrogen peroxide [PMID 20044591]; isoliquiritigenin; ivermectin [PMID 32959892]; lapatinib [PMID 15665275]; leukotriene B4 [PMID 23747687]; mevalonic acid [PMID 17322126]; myo-inositol hexakisphosphate [PMID 15868430]; nickel sulfate [PMID 22714537]; niclosamide [PMID 20215516]; omapatrilat [PMID 18084312]; paclitaxel [PMID 16211241, 19682730]; panobinostat [PMID 18445700]; paracetamol [PMID 29067470, 33387578]; paraquat [PMID 23613995]; perifosine [PMID 15781658]; platycodin D [PMID 18093727]; progesterone [PMID 18037150].
BIN1 is affected by prostaglandin E2 [PMID 23747687]; quercetin [PMID 18455702]; saponin [PMID 16113053]; simvastatin [PMID 21059805]; sodium arsenite [PMID 22714537]; tamoxifen [PMID 20372086]; temozolomide [PMID 31758290]; thalidomide [PMID 15067094]; trichostatin A [PMID 15781658]; valproic acid [PMID 25979313, 29154799]; vorinostat [PMID 15781658]; wortmannin [PMID 12556562, 19801633, 21617849].
BIN1 is in a complex with MYC [PMID 8782822, 10412034, 14681455, 15992821]; PARP1; ZBTB17.